Cancer systems biology of TCGA SKCM: Efficient detection of genomic drivers in melanoma
Cancer systems biology of TCGA SKCM: Efficient detection of genomic drivers in melanoma. Jian Guan, et al. Sci Rep. 2015;5:7857. PMC4298731, F6

Coordination of signaling events is demonstrated by integrating low coverage whole genome sequencing somatic copy number alteration (WGS SCNA) data, SNP somatic copy number alteration (SNP SCNA) data, somatic mutations, and RNASeq gene expression analysis. Amplifications or activations are indicated in red, deletions or reductions in blue, non-silent mutations by dashed line. Genes are boxed by analysis type. High or low activity (gene expression) is indicted by red or blue font. Grey indicated undefined state in patient cohort. + and – symbols indicate activation and inhibition of factors in the normal pathway. The network is assembled based on gene-associations of map hsa04916 and entries of M14775 and M1529 identified by systems biology gene set enrichment analysis.

Automatic matches of the figure's words to Homo sapiens gene names (unchecked): WNT2, ASIP, WNT11, KITLG, ADCY5, ADCY2, ADCY7, FZD3, FZD10, ADCY8, KIT, MC1R, FZD6, EDNRB, NRAS, GNAO1, GNAI2, GNAS, BRAF, PRKACA, DVL1, PLCB2, PLCB3, MAP2K1, GSK3B, CALML6, CTNNB1, EPHB2, CAMK2A, TCF7, DCT, EP300, TYRP1, CREB3L2
